MNXR156081: Enoyl-CoA hydratase (8:2(2E,5Z))

Reaction: 3-hydroxy-(5Z)-octenoyl-CoA = (2E,5Z)-octadienoyl-CoA + H2O
Not balanced or not checked.
Compounds:
- 3-hydroxy-(5Z)-octenoyl-CoA (MNXM1091810; biggM:3hoc5coa)
- (2E,5Z)-octadienoyl-CoA (MNXM1093461; biggM:oc25coa)
- H2O (WATER; mnx:WATER), H2O, charge 0, SMILES [H]O[H]

The same reaction in each source database:
- BiGG ECH82_2E5Z_m (Enoyl-CoA hydratase (8:2(2E,5Z))): 3-hydroxy-(5Z)-octenoyl-CoA = H2O H2O + (2E,5Z)-octadienoyl-CoA
